Automatic matches of the figure's words to Homo sapiens gene names (unchecked): ACE2, IFNAR2, IFNAR1, RIGI, TYK2, MAVS, TLR3, TRAF3, IRF9, IRF3, STAT1, STAT2
Automatic matches of the figure's words to Mus musculus gene names (unchecked): Ace2, Ifnar2, Ifnar1, Rigi, Tyk2, Mavs, Tlr3, Traf3, Irf9, Irf3, Stat1, Stat2

Caption: RNA viruses are internalized through several mechanisms, either fusion with the plasma membrane or binding to a surface receptor (ACE2 for SARS-CoV, carcinoembryonic antigen-related cell adhesion molecule 1 (CEACAM1) for MHV). That internalization exposes the genomic RNA to the dsRNA sensing machinery in the cell; TLR3, RIGI and MDA5. These proteins signal the IRF3 cascade leading to induction of IFNb and production of secreted IFNβ protein. That IFNβ protein can then bind IFNα/β receptors (INFAR1) on the surface of the same cell or surrounding cells. This activates the Stat1 signaling pathway to activate the many anti-viral genes found with ISRE promoter elements.
Paper: SARS CORONAVIRUS AND INNATE IMMUNITY. Matthew Frieman, et al. Virus Res. ;133(1):101-112. PMC2292640, F1
Pathway figure: SARS CORONAVIRUS AND INNATE IMMUNITY
